Transaldolase (TALDO1, UniProt P37837)

Organism: Homo sapiens
EC: 2.2.1.2
Copies in the complex: 2

Function:
Transaldolase is important for the balance of metabolites in the pentose-phosphate pathway.

Reactions catalysed:
D-Erythrose 4-phosphate + Fructose 6-phosphate <=> D-Glyceraldehyde 3-phosphate + D-Sedoheptulose 7-phosphate